MNXR201130: reaction in the MetaNetX namespace

Reaction: adenosine 3',5'-bisphosphate + 16alpha,17beta-estriol 3-O-(3-sulfo-beta-D-glucuronate) + H(+) = 3'-phosphoadenylyl sulfate + 16alpha,17beta-estriol 3-O-(beta-D-glucuronate)
Mass and charge balanced.
Compounds:
- adenosine 3',5'-bisphosphate (MNXM1103458; chebi:58343), C10H11N5O10P2, charge -4, SMILES NC1=NC=NC2=C1N=CN2[C@@H]1O[C@H](COP(=O)([O-])[O-])[C@@H](OP(=O)([O-])[O-])[C@H]1O
- 16alpha,17beta-estriol 3-O-(3-sulfo-beta-D-glucuronate) (MNXM1372837; chebi:178097), C24H30O12S, charge -2, SMILES C[C@]12CC[C@@H]3C4=C(C=C(O[C@@H]5O[C@H](C(=O)[O-])[C@@H](O)[C@H](OS(=O)(=O)[O-])[C@H]5O)C=C4)CC[C@H]3[C@@H]1C[C@@H](O)[C@@H]2O
- H(+) (MNXM1; mnx:PROTON), H, charge 1, SMILES [H+]
- 3'-phosphoadenylyl sulfate (MNXM1104555; chebi:58339), C10H11N5O13P2S, charge -4, SMILES NC1=NC=NC2=C1N=CN2[C@@H]1O[C@H](COP(=O)([O-])OS(=O)(=O)[O-])[C@@H](OP(=O)([O-])[O-])[C@H]1O
- 16alpha,17beta-estriol 3-O-(beta-D-glucuronate) (MNXM52631; chebi:136649), C24H31O9, charge -1, SMILES C[C@]12CC[C@@H]3C4=C(C=C(O[C@@H]5O[C@H](C(=O)[O-])[C@@H](O)[C@H](O)[C@H]5O)C=C4)CC[C@H]3[C@@H]1C[C@@H](O)[C@@H]2O

The same reaction in each source database:
- Rhea 68668: 16alpha,17beta-estriol 3-O-(beta-D-glucuronate) + 3'-phosphoadenylyl sulfate = 16alpha,17beta-estriol 3-O-(3-sulfo-beta-D-glucuronate) + adenosine 3',5'-bisphosphate + H(+)
